Organism: Pseudomonas aeruginosa PAO1
General function: Involved in catalytic activity
Specific function: Involved in regulation of AMP concentrations

Metabolites
Adenine; Adenosine monophosphate; D-Ribose-5-phosphate; Water

Gene Ontology
Function: catalytic activity
Process: cellular nitrogen compound metabolic process; metabolic process; nitrogen compound metabolic process; nucleobase, nucleoside and nucleotide metabolic process; nucleobase, nucleoside, nucleotide and nucleic acid metabolic process; nucleoside metabolic process

Protein: AMP nucleosidase (amn, PA3970)